# Yersinia YopE to ITGA/B-RHOG-RAC signaling pathway
KEGG network element N01100, Homo sapiens
Type: Pathogen

[Definition]
YopE -| RHOG

[Steps]
(1) YopE (yopE) inhibits RHOG.

[Perturbants]
* K23473 (YopE)  yopE; outer membrane virulence protein YopE

[Genes]
* RHOG; ras homolog family member G (GeneID 391)

[Network maps]
* Yersinia (nt06183)

[Pathways]
* Yersinia infection (hsa05135)

[Diseases]
* Plague (H00297)
* Yersiniosis (H00298)

[References]
* Roppenser B et al. Yersinia enterocolitica differentially modulates RhoG activity in host cells. J Cell Sci 122:696-705 (2009) doi:10.1242/jcs.040345
* Mohammadi S and Isberg RR. Yersinia pseudotuberculosis virulence determinants invasin, YopE, and YopT modulate RhoG activity and localization. Infect Immun 77:4771-82 (2009) doi:10.1128/IAI.00850-09
* Aepfelbacher M et al. Activity modulation of the bacterial Rho GAP YopE: an inspiration for the investigation of mammalian Rho GAPs. Eur J Cell Biol 90:951-4 (2011) doi:10.1016/j.ejcb.2010.12.004
